Pathway: gluconeogenesis
Organism: Rhizobium etli (strain CIAT 652)

Class: Carbohydrate biosynthesis

Member: Phosphoenolpyruvate carboxykinase (ATP), gene pckA (RHECIAT_CH0000039), UniProt B3PWH4, EC 4.1.1.49
  oxaloacetate + ATP = phosphoenolpyruvate + ADP + CO2 [RHEA:18617]
  Cofactors: Mn(2+)
  Location: Cytoplasm
  Function: Involved in the gluconeogenesis. Catalyzes the conversion of oxaloacetate (OAA) to phosphoenolpyruvate (PEP) through direct phosphoryl transfer between the nucleoside triphosphate and OAA.
  Evidence for the pathway: by sequence model
Member: Glucose-6-phosphate isomerase, gene pgi (RHECIAT_CH0000548), UniProt B3Q0A9, EC 5.3.1.9
  alpha-D-glucose 6-phosphate = beta-D-fructose 6-phosphate [RHEA:11816]
  Location: Cytoplasm
  Function: Catalyzes the reversible isomerization of glucose-6-phosphate to fructose-6-phosphate.
  Evidence for the pathway: by sequence model
